mono(2-ethyl-5-oxohexyl)phthalate
Mus musculus, Comparative Toxicogenomics Database, MeSH C080276

Effects on cell and tissue processes:
- [Diethylhexyl Phthalate results in increased phthalate metabolic process] which results in increased abundance of mono(2-ethyl-5-oxohexyl)phthalate, in Fetus, Brain (PMID 35354077)
